Organism: Pseudomonas aeruginosa PAO1
Location: Outer Membrane
General function: transport
Specific function: porin activity, dipeptide transporter activity

Gene Ontology:
Component: integral component of membrane
Function: porin activity; dipeptide transporter activity
Process: transport

Protein: Glycine-glutamate dipeptide porin OpdP Glycine-glutamate dipeptide porin OpdP (opdD, PA4501); also called opdP